Hypoxia signaling in human diseases and therapeutic targets
Hypoxia signaling in human diseases and therapeutic targets. Jae W. Lee, et al. Exp Mol Med. 2019 Jun;51(6):68. PMC6586801, F2

During the hypoxic insult, cells release adenosine triphosphate/adenosine diphosphate (ATP/ADP) that accumulate in the extracellular space. Hypoxia triggers the SP1-dependent induction of CD39 and HIF-dependent induction of CD73, which converts ATP to ADP, AMP, and eventually adenosine. HIF also upregulates adenosine receptor levels and together with the increased extracellular adenosine, the downstream purinergic signaling pathway is activated. Extracellular adenosine could re-enter into the cell by equilibrative nucleoside transporters (ENTs) or could be deaminated by CD26-conjugated adenosine deaminases (ADAs), all of which function to terminate adenosine signaling. Stimulation of adenosine receptors either result in the inhibition of adenylyl cyclase (AC) by ADORA1/3 or activation by ADORA2A/2B

Candidate Homo sapiens genes, from OCR of the figure and alias matching: ADA, ADORA2B, ADORA1, ADORA2A
